MNXR145653: Mannitol dehydrogenase (fructose)

Reaction: NADH + beta-D-fructose + H(+) = D-mannitol + NAD(+)
Mass and charge balanced.
Compounds:
- NADH (MNXM10; chebi:57945), C21H27N7O14P2, charge -2, SMILES NC(=O)C1=CN([C@@H]2O[C@H](COP(=O)([O-])OP(=O)([O-])OC[C@H]3O[C@@H](N4C=NC5=C4N=CN=C5N)[C@H](O)[C@@H]3O)[C@@H](O)[C@H]2O)C=CC1
- beta-D-fructose (MNXM1364098; chebi:28645), C6H12O6, charge 0, SMILES OC[C@H]1O[C@](O)(CO)[C@@H](O)[C@@H]1O
- H(+) (MNXM1; mnx:PROTON), H, charge 1, SMILES [H+]
- D-mannitol (MNXM1104590; chebi:16899), C6H14O6, charge 0, SMILES OC[C@@H](O)[C@@H](O)[C@H](O)[C@H](O)CO
- NAD(+) (MNXM8; chebi:57540), C21H26N7O14P2, charge -1, SMILES NC(=O)C1=CC=C[N+]([C@@H]2O[C@H](COP(=O)([O-])OP(=O)([O-])OC[C@H]3O[C@@H](N4C=NC5=C4N=CN=C5N)[C@H](O)[C@@H]3O)[C@@H](O)[C@H]2O)=C1
EC numbers: 1.1.1.11 (D-arabinitol 4-dehydrogenase); 1.1.1.67 (mannitol 2-dehydrogenase)

The same reaction in each source database:
- BiGG MNLDH2 (Mannitol dehydrogenase (fructose)): D-Fructose + H+ + Nicotinamide adenine dinucleotide - reduced = Nicotinamide adenine dinucleotide + D-Mannitol
- ModelSEED rxn36771 (D-mannitol dehydrogenase; D-mannitol:NAD+ 2-oxidoreductase; MANNITOL-2-DEHYDROGENASE-RXN.c.metaexp.BETA-D-FRUCTOSE; mannitol 2-dehydrogenase; mannitol dehydrogenase): NAD + D-Mannitol = NADH + H+ + beta-D-Fructose
- VMH MANAD_D: Nicotinamide adenine dinucleotide + D-Mannitol => h + Nicotinamide adenine dinucleotide - reduced + D-Fructose
